FSTL5 (Homo sapiens): relations recorded in Comparative Toxicogenomics Database

FSTL5 is affected by 2-methylcholine [PMID 21179406]; Arsenic Trioxide [PMID 26705709]; S-(1,2-dichlorovinyl)-L-cysteine [PMID 35811015]; aflatoxin B1 [PMID 22100608, 27153756]; atrazine [PMID 22378314]; benzo[a]pyrene [PMID 22316170, 27901495, 32234424]; benzo[e]pyrene [PMID 30157460]; cadmium atom [PMID 24376830]; dioxygen [PMID 26516004]; doxorubicin [PMID 30031762]; fenfluramine [PMID 22140631]; fonofos [PMID 22847954]; fulvestrant [PMID 31601247]; hydralazine [PMID 17183730]; ivermectin [PMID 32959892]; lipopolysaccharide [PMID 35811015]; methapyrilene [PMID 30157460]; methotrexate [PMID 24449571]; methylmercury chloride [PMID 34089799]; paracetamol [PMID 29067470]; parathion [PMID 22847954]; rotenone [PMID 29955902]; silicon dioxide [PMID 25895662]; terbufos [PMID 22847954]; valproic acid [PMID 17183730, 23179753, 27188386, 28001369].